cytotoxic necrotizing factor 1
KEGG ortholog K11008
Symbol: cnf1
